TMPRSS6: pathway-derived functional interactions
Reactome functional interaction network. Organism: Homo sapiens.

- TMPRSS6 acts on [catalysis] DCN, LAMA3, LAMA5, LAMB1, LAMB3, LAMC1, LAMC2.